Clomipramine
Homo sapiens, Comparative Toxicogenomics Database, MeSH D002997

Clomipramine results in increased expression of mRNA:
- DEPP1, FABP1, HPN, INHBE, LSS, NUPR1, PHYH, SERPINA3, WIPI1 (PMID 15342952)
- ASNS, FNDC4, GDPD3, NR0B2 (PMID 17175557)
- HMGCS1, SCD (PMID 16324787)

Clomipramine results in decreased expression of mRNA:
- AP1S1, SLC2A3 (PMID 15342952)
- FNDC4, TAGLN (PMID 17175557)

Clomipramine results in increased activity of protein:
- CASP3, CASP7 (PMID 22700542)

Clomipramine results in decreased activity of protein:
- CYP1B1 (PMID 33814510)
- GSTP1 (PMID 15094841)

Clomipramine results in increased expression of protein:
- PRL (PMID 19698552)
- PROC (PMID 17891354)

Clomipramine results in decreased expression of protein:
- CAT (PMID 1937386)

Clomipramine binds to protein:
- HTR2C (PMID 18083778)

Clomipramine results in increased cleavage of protein:
- PARP1 (PMID 10487422)

Clomipramine affects the secretion of protein:
- PRL (PMID 17000009)

Clomipramine results in increased secretion of protein:
- PRL (PMID 7930386)

Interactions in context:
- Clomipramine results in increased cleavage of and results in increased activity of CASP3 protein (PMID 10487422)
- Palmitic Acid promotes the reaction [Clomipramine results in increased activity of CASP3 protein] (PMID 22700542)
- Palmitic Acid promotes the reaction [Clomipramine results in increased activity of CASP7 protein] (PMID 22700542)
- [IL6 protein co-treated with IL1A protein co-treated with TNF protein co-treated with lipopolysaccharide, Escherichia coli O111 B4] results in increased susceptibility to Clomipramine (PMID 19362101)
- Clomipramine inhibits the reaction [KCNH2 protein results in increased transport of Thallium] (PMID 21158687)
- SLC6A4 polymorphism inhibits the reaction [Clomipramine affects the secretion of PRL protein] (PMID 17000009)
- Clomipramine inhibits the reaction [SLC22A2 protein results in increased uptake of 4-(4-dimethylaminostyryl)-1-methylpyridinium] (PMID 21599003)
- Clomipramine binds to and results in decreased activity of SLC6A4 protein (PMID 16272152)
- Clomipramine results in increased cleavage of and results in increased activity of SREBF1 protein (PMID 16324787)
- Clomipramine results in increased cleavage of and results in increased activity of SREBF2 protein (PMID 16324787)
- Clomipramine binds to and results in decreased activity of THRA protein (PMID 25752796)

Effects on cell and tissue processes:
- Clomipramine results in increased apoptotic DNA fragmentation, in T-Lymphocytes, Cells, Cultured (PMID 9669204)
- Aurintricarboxylic Acid inhibits the reaction [Clomipramine results in increased apoptotic process], in Lymphocytes (PMID 9443068)
- Clomipramine results in increased apoptotic process, in Lymphocytes (PMID 9443068)
- Clomipramine results in increased apoptotic process, in HL-60 Cells (PMID 10487422)
- Clomipramine results in increased apoptotic process, in Lymphocytes, Cells, Cultured (PMID 8722508)
- Clomipramine results in increased apoptotic process, in T-Lymphocytes, Cells, Cultured (PMID 9669204)
- Cycloheximide promotes the reaction [Clomipramine results in increased apoptotic process], in Lymphocytes (PMID 9443068)
- Dactinomycin promotes the reaction [Clomipramine results in increased apoptotic process], in Lymphocytes (PMID 9443068)
- Glutathione inhibits the reaction [Clomipramine results in increased apoptotic process], in Lymphocytes (PMID 9443068)
- IL2 protein inhibits the reaction [Clomipramine results in increased apoptotic process], in Lymphocytes (PMID 9443068)
- Clomipramine inhibits the reaction [Tyramine results in increased regulation of blood pressure], in Cardiovascular System (PMID 11282251)
- Clomipramine results in increased regulation of heart rate, in Cardiovascular System (PMID 341940)
- Clomipramine results in increased response to oxidative stress, in HL-60 Cells (PMID 10487422)
